A KEGG ortholog group

## Reactions catalysed
- 2-Aminomuconate semialdehyde + NAD+ + H2O <=> 2-Aminomuconate + H+ + NADH (R03889)

## Pathways
- Tryptophan metabolism (map00380)
- Metabolic pathways (map01100)

## Modules
- Tryptophan metabolism, tryptophan => kynurenine => 2-aminomuconate (M00038)

## Functional classification
- Enzymes > 1. Oxidoreductases > 1.2  Acting on the aldehyde or oxo group of donors > 1.2.1  With NAD+ or NADP+ as acceptor > 1.2.1.32  this ortholog

The ortholog described above: aminomuconate-semialdehyde dehydrogenase
KEGG ortholog K23234
Symbol: ALDH8A1
EC: 1.2.1.32

## Genes in model organisms
- Homo sapiens (human): ALDH8A1
- Mus musculus (house mouse): Aldh8a1
- Caenorhabditis elegans (nematode): alh-10
- Rattus norvegicus (rat): Aldh8a1
- Danio rerio (zebrafish): aldh8a1

## Cross-references
- GO: 0047102

## References
- Davis I et al. Reassignment of the human aldehyde dehydrogenase ALDH8A1 (ALDH12) to the kynurenine pathway in tryptophan catabolism. J Biol Chem 293:9594-9603 (2018) doi:10.1074/jbc.RA118.003320
